Schematic depiction of the role of OGG1-initiated DNA base excision repair in an innate immune response
Innate Inflammation Induced by the 8-Oxoguanine DNA Glycosylase-1-KRAS-NF-κB Pathway. Leopoldo Aguilera-Aguirre, et al. J Immunol. ;193(9):4643-4653. PMC4201976, Figure 6

Candidate Homo sapiens genes, from OCR of the figure and alias matching: PIK3R6, PIK3R5, PIK3CD, TNF, PIK3CB, PIK3CA, PIK3CG, OGG1, PIK3R4, PIK3R3
